# indole 2,3-dioxygenase
EC 1.13.11.17
Class: Oxidoreductases > Acting on single donors with incorporation of molecular oxygen (oxygenases) > With incorporation of two atoms of oxygen
Systematic name: indole:oxygen 2,3-oxidoreductase (ring-opening)
Also called: indole oxidase; indoleamine 2,3-dioxygenase (ambiguous); indole:O2 oxidoreductase; indole-oxygen 2,3-oxidoreductase (decyclizing); IDO (ambiguous); indole:oxygen 2,3-oxidoreductase (decyclizing)

Reaction
indole + O2 = 2-formylaminobenzaldehyde

Reactions in KEGG
Indole + Oxygen <=> 2-Formylaminobenzaldehyde (R02338)

Substrates
indole; O2

Products
2-formylaminobenzaldehyde

Pathways
Tryptophan metabolism (map00380)

Comment
Enzymes from the plants Tecoma stans, Jasminum grandiflorum and Zea mays are flavoproteins containing copper. They are part of enzyme systems that form either anthranil (2,1-benzoisoxazole) (Tecoma stans), anthranilate (Jasminum grandiflorum) or both (Zea mays) as the final product. A second enzyme from Tecoma stans is not a flavoprotein, does not require copper, and is part of a system that forms anthranilate as the final product.

History
EC 1.13.11.17 created 1972, modified 1986

References
NAIR PM and VAIDYANATHAN CS. AN INDOLE OXIDASE ISOLATED FROM THE LEAVES OF TECOMA STANS. Biochim Biophys Acta 81:496-506 (1964) PMID:14170321
Chauhan YS et al. Detection of an indole oxidizing system in maize leaves. Biochem Biophys Res Commun 83:1237-45 (1978) PMID:697856
Divakar NG et al. Indole oxygenase from the leaves of Jasminum grandiflorum. Plant Sci Lett 15:177-181 (1979)
Kunapuli SP and Vaidyanathan CS. Purification and Characterization of a New Indole Oxygenase from the Leaves of Tecoma stans L. Plant Physiol 71:19-23 (1983) PMID:16662784
